A KEGG ortholog group

[Functional classification]
KEGG Orthology (KO) > Brite Hierarchies > Protein families: signaling and cellular processes > Transporters
Transporters > Other transporters > Others

Name of this ortholog: cytochrome c-type biogenesis protein CcmF
KEGG ortholog K02198
Symbol: ccmF

[Genes in model organisms]
Escherichia coli K-12 MG1655: ccmF
Pseudomonas aeruginosa PAO1: ccmF

[Cross-references]
COG: COG1138
TC: 9.B.14.1

[References]
Kranz R et al. Molecular mechanisms of cytochrome c biogenesis: three distinct systems. Mol Microbiol 29:383-96 (1998) PMID:9720859
